A biosynthetic gene cluster
Organism: Hahella chejuensis KCTC 2396 (NCBI taxon 349521)
Biosynthetic class: PKS
Locus: DQ266254.1
Annotation: completeness unknown, quality questionable.

Genes, in cluster order
- ABB69071.1 (289 aa, + strand): hypothetical protein
- hapA (ABB69072.1; 382 aa, + strand): putative L-prolyl-PCP dehydrogenase. predicted role: biosynthetic, additional; domains Acyl-CoA_dh_N, Acyl-CoA_dh_M, Acyl-CoA_dh_1
- ABB69073.1 (137 aa, + strand): putative membrane protein
- hapB (ABB69074.1; 565 aa, + strand): H2MAP oxidase/dehydrogenase. predicted role: biosynthetic, additional; domains DAO
- hapC (ABB69075.1; 908 aa, + strand): condensation enzyme. predicted role: biosynthetic; domains PPDK_N
- hapD (ABB69076.1; 825 aa, + strand): 3-acetyloctanal synthase
- hapE (ABB69077.1; 846 aa, + strand): putative 3-acetyloctanal aminotransferase. predicted role: biosynthetic, additional; domain order Aminotran_3
- hapF (ABB69078.1; 339 aa, + strand): HBC O-methyl transferase. predicted role: biosynthetic, additional
- hapG (ABB69079.1; 80 aa, + strand): putative peptidyl carrier protein. predicted role: biosynthetic; domains PP-binding
- hapH (ABB69080.1; 737 aa, + strand): putative HBM synthase/aminotransferase. predicted role: biosynthetic; domain order PP-binding - Aminotran_1_2
- hapI (ABB69081.1; 541 aa, + strand): putative L-prolyl-AMP ligase. predicted role: biosynthetic; domain order AMP-binding
- hapJ (ABB69082.1; 955 aa, + strand): putative pyrrolyl-deta-ketoacyl ACP synthase. predicted role: biosynthetic; domain order PKS_KS(Hybrid-KS) - PKS_KS(Iterative-KS)
- hapK (ABB69083.1; 105 aa, + strand): hypothetical protein
- hapL (ABB69084.1; 267 aa, + strand): putative 4'-phosphopantetheinyl transferase. predicted role: biosynthetic, additional; domain order ACPS
- hapM (ABB69085.1; 375 aa, + strand): HBM oxidase/dehydrogenase. predicted role: biosynthetic, additional; domains PF00881
- hapN (ABB69086.1; 243 aa, + strand): putative oxidoreductase
- ABB69087.1 (205 aa, + strand): hypothetical protein
- ABB69088.1 (203 aa, + strand): hypothetical protein
- ABB69089.1 (231 aa, - strand): hypothetical protein
- ABB69090.1 (534 aa, - strand): hypothetical protein. predicted role: regulatory
- ABB69091.1 (252 aa, - strand): hypothetical protein. predicted role: regulatory
- ABB69092.1 (176 aa, + strand): hypothetical protein
- ABB69093.1 (179 aa, + strand): hypothetical protein
- ABB69094.1 (176 aa, + strand): hypothetical protein
- ABB69095.1 (100 aa, - strand): hypothetical protein
- orf15 (ABB69096.1; 299 aa, - strand): hypothetical protein

References: PMID 17381736

This cluster makes prodigiosin (MIBiG BGC0000260).

Compounds
- prodigiosin: C20H25N3O, 323.1998 Da; SMILES CCCCCC1=C(NC(=C1)/C=C\2/C(=C/C(=C/3\C=CC=N3)/N2)OC)C; database ids pubchem:5351169